EC 5.5.1.16: halimadienyl-diphosphate synthase (BRENDA)
Reaction: geranylgeranyl diphosphate = tuberculosinyl diphosphate
Class: Isomerases > Intramolecular lyases > Intramolecular lyases (only sub-subclass identified to date)
Synonyms: CPS4:H501, HPS
MetaCyc pathways: 1-tuberculosinyladenosine biosynthesis

Protein in Mycobacterium tuberculosis: studied in [Nakano 2005, Mann 2009]; Rv3377c (O50406) [Lemke 2022, Zhang 2020]
Natural substrates and products in Mycobacterium tuberculosis: geranylgeranyl diphosphate -> tuberculosinyl diphosphate [Lemke 2022, Zhang 2020]
Substrates and products in Mycobacterium tuberculosis: geranylgeranyl diphosphate -> halima-5(6),13-dien-15-yl diphosphate [Nakano 2005]; (E,E,E)-geranylgeranyl diphosphate -> halimadienyl diphosphate [Mann 2009]
Metals and ions in Mycobacterium tuberculosis: Mg2+ (Mg2+ is essential to the cyclization reaction) [Nakano 2005]; Mg2+ (the enzyme requires Mg2+ and reacts most efficiently in the presence of low levels (0.1 mM) of Mg2+) [Mann 2009]; Mg2+ (required) [Zhang 2020]
Inhibitors (-) in Mycobacterium tuberculosis: (E,E,E)-geranylgeranyl diphosphate (substrate inhibition) [Mann 2009]; 15-aza-14,15-dihydrogeranylgeranyl diphosphate [Mann 2009]; 15-aza-14,15-dihydrogeranylgeranyl thiolodiphosphate [Mann 2009]; Mg2+ (the enzyme displays a rapid loss of activity as the Mg2+ concentration is raised above 0.1 mM) [Mann 2009]
Ki in Mycobacterium tuberculosis: 0.018 mM for (E,E,E)-geranylgeranyl diphosphate [Mann 2009]
IC50 in Mycobacterium tuberculosis: 0.0000001 mM for 15-aza-14,15-dihydrogeranylgeranyl thiolodiphosphate [Mann 2009]; 0.000002 mM for 15-aza-14,15-dihydrogeranylgeranyl diphosphate [Mann 2009]
KM in Mycobacterium tuberculosis: 0.0016 mM for (E,E,E)-geranylgeranyl diphosphate [Mann 2009]
kcat in Mycobacterium tuberculosis: 0.12 s-1 for (E,E,E)-geranylgeranyl diphosphate [Mann 2009]
Function in Mycobacterium tuberculosis: metabolism (class II diterpene cyclase that catalyzes the committed step in edaxadiene biosynthesis) [Mann 2009]
Variants in Mycobacterium tuberculosis: A234N/F235V (the mutant predominantly produces tuberculosinyl diphosphate, with trace amounts of labda-8,13-dienyl diphosphate and labda-7,13-dienyl diphosphate from geranylgeranyl diphosphate) [Lemke 2022]; D295A (almost completely inactive) [Lemke 2022]; F171A (the mutant forms small amounts of tuberculosinyl diphosphate and labda-8,13-dienyl diphosphate, along with trace amounts of labda-7,13-dienyl diphosphate from geranylgeranyl diphosphate) [Lemke 2022]; F171H (the mutant generates significant amounts of copalyl diphosphate from geranylgeranyl diphosphate) [Lemke 2022]; F171H/A234N/F235V (the mutations lead to an almost complete loss of metabolic flux) [Lemke 2022]; Y328F (the mutant generates an alternative product (labda-7,13-dienyl diphosphate) from geranylgeranyl diphosphate) [Lemke 2022]; Y328F/Y479F (the mutant generates an alternative product (labda-7,13-dienyl diphosphate) from geranylgeranyl diphosphate) [Lemke 2022]; Y479F (the mutant generates an alternative product (labda-7,13-dienyl diphosphate) from geranylgeranyl diphosphate) [Lemke 2022]
Thermal stability in Mycobacterium tuberculosis: -4 °C (freezing leads to loss of about 10% activity over the course of 1 week) [Mann 2009]
Storage in Mycobacterium tuberculosis: 4°C, less than 24 h, the enzyme retains essentially full activity [Mann 2009]
Crystal structure in Mycobacterium tuberculosis: hanging drop vapor diffusion method, using 20% (w/v) polyethylene glycol 8000 and 0.1 M CHES (pH 9.5) with 2 mM MgCl2 [Zhang 2020]
Cloning in Mycobacterium tuberculosis: expression in Escherichia coli [Nakano 2005]; expressed in Escherichia coli strain C41 [Mann 2009]; expressed in Escherichia coli BL21-Star cells [Lemke 2022]; expressed in Escherichia coli BL21-CodonPlus(DE3) cells [Zhang 2020]
Purification in Mycobacterium tuberculosis: amylose resin column chromatography [Mann 2009]; immobilized metal affinity chromatography [Zhang 2020]
Names used in Mycobacterium tuberculosis: HPS [Mann 2009, Lemke 2022, Zhang 2020]; halimadienyl diphosphate synthase [Lemke 2022]; Rv3377c [Lemke 2022, Zhang 2020]

Protein in Mycobacterium tuberculosis H37Rv: studied in [Mann 2009]; Rv3377c (O50406) [Lemke 2022, Zhang 2020]
Natural substrates and products in Mycobacterium tuberculosis H37Rv: geranylgeranyl diphosphate -> tuberculosinyl diphosphate [Lemke 2022, Zhang 2020]
Substrates and products in Mycobacterium tuberculosis H37Rv: (E,E,E)-geranylgeranyl diphosphate -> halimadienyl diphosphate [Mann 2009]

Protein in Oryza sativa: studied in [Potter 2016]
Natural substrates and products in Oryza sativa: geranylgeranyl diphosphate -> syn-halima-5,13E-dienyl diphosphate [Potter 2016]
Names used in Oryza sativa: CPS4:H501 (H501D and H501F mutants of syncopalyl diphosphate synthase isoform CPS4) [Potter 2016]

Protein in Mycobacterium tuberculosis H37Rv3377c: studied in [Nakano 2005]
Substrates and products in Mycobacterium tuberculosis H37Rv3377c: geranylgeranyl diphosphate -> halima-5(6),13-dien-15-yl diphosphate [Nakano 2005]

References:
[Nakano 2005] Nakano, C.; Okamura, T.; Sato, T.; Dairi, T.; Hoshino, T. Mycobacterium tuberculosis H37Rv3377c encodes the diterpene cyclase for producing the halimane skeleton (2005), Chem. Commun. (Camb. ), 28, 1016-1018.
[Mann 2009] Mann, F.M.; Prisic, S.; Hu, H.; Xu, M.; Coates, R.M.; Peters, R.J. Characterization and inhibition of a class II diterpene cyclase from Mycobacterium tuberculosis: Implications for tuberculosis (2009), J. Biol. Chem., 284, 23574-23579.
[Potter 2016] Potter, K.C.; Jia, M.; Hong, Y.J.; Tantillo, D.; Peters, R.J. Product rearrangement from altering a single residue in the rice syn-copalyl diphosphate synthase (2016), Org. Lett., 18, 1060-1063 .
[Lemke 2022] Lemke, C.; Roach, K.; Ortega, T.; Tantillo, D.J.; Siegel, J.B.; Peters, R.J. Investigation of acid-base catalysis in halimadienyl diphosphate synthase involved in Mycobacterium tuberculosis virulence (2022), ACS Bio Med Chem Au, 2, 490-498.
[Zhang 2020] Zhang, Y.; Prach, L.M.; OBrien, T.E.; DiMaio, F.; Prigozhin, D.M.; Corn, J.E.; Alber, T.; Siegel, J.B.; Tantillo, D.J. Crystal structure and mechanistic molecular modeling studies of Mycobacterium tuberculosis diterpene cyclase Rv3377c (2020), Biochemistry, 59, 4507-4515.